Organism: Bos taurus
Type: enzyme
General function: Involved in extracellular-glutamate-gated ion channel a

Associated metabolites:
D-Glutamic acid

Protein: GRIK1 protein (gene GRIK1, UniProt A4FV91, BMDBP02548)